# HNF1B
Type: protein
Organism: Homo sapiens
Identifier: P35680
Protein name: Hepatocyte nuclear factor 1-beta

Curated causal relations that act on it:
- PCBD1 (Pterin-4-alpha-carbinolamine dehydratase) up-regulates the activity of HNF1B by binding.
  Evidence (PMID 24204001; Homo sapiens, renal distal tubule): Overexpression in a human kidney cell line showed that wild-type PCBD1 binds HNF1B to costimulate the FXYD2 promoter, the activity of which is instrumental in Mg(2+) reabsorption in the DCT.